Xylose import ATP-binding protein XylG (xylG, UniProt P37388)

Organism: Escherichia coli K-12
EC: 3.6.3.17
Copies in the complex: 2

Function
Involved in nucleotide binding. Part of the ABC transporter complex XylFGH involved in xylose import. Responsible for energy coupling to the transport system (Probable). The XylFGH system can also transport ribose in absence of xylose.

Reactions it takes part in
D-xylose transport ATP-binding protein XylG => Xylose import ATP-binding protein XylG